Text mining of the figure suggests these Homo sapiens genes: ATR, TP53, CHEK1

Caption: Proposed effects of UVB and caffeine on the ATR/Chk1/cyclin B1 pathway and premature mitosis. The signal that DNA synthesis is not complete (and that chromatin condensation and mitosis should not start) after UVB irradiation is sent by ATR after it is recruited to stalled replication forks that have been coated by replication protein A. ATR-mediated phosphorylation of Chk1 after UVB irradiation results in a decreased level and function of cyclin B1, which delays mitotic entry and prevents premature chromatin condensation and mitosis. Inhibition of the ATR/Chk1 pathway in UVB-treated cells should result in a premature increase in cyclin B1 and premature chromatin condensation, mitosis, and cell death, probably by mitotic catastrophe followed by apoptosis, as suggested by Brown and Attardi (). Adapted with permission from Nghiem et al. () Taken from Lu et al. ().
Paper: Mechanisms of Caffeine-Induced Inhibition of UVB Carcinogenesis. Allan H. Conney, et al. Front Oncol. 2013;3:144. PMC3683821, F5
Pathway figure: Proposed effects of UVB and caffeine on the ATR/Chk1/cyclin B1 pathway and premature mitosis
